Tetrachlorodibenzodioxin
Ovis aries, Comparative Toxicogenomics Database, MeSH D013749

Interactions in context:
- Tetrachlorodibenzodioxin inhibits the reaction [LHB protein results in increased secretion of Estradiol] (PMID 24398026)
- Tetrachlorodibenzodioxin inhibits the reaction [LHB protein results in increased secretion of Progesterone] (PMID 24398026)
- Tetrachlorodibenzodioxin inhibits the reaction [LHB protein results in increased secretion of Testosterone] (PMID 24398026)
